Organism: Oryza sativa subsp. japonica (Rice)

Sub-pathway: spermidine from putrescine
Step 1 of 1: Spermidine synthase 1, gene SPDSYN1 (Os07g0408700), UniProt Q9SMB1, EC 2.5.1.16
  S-adenosyl 3-(methylsulfanyl)propylamine + putrescine = S-methyl-5'-thioadenosine + spermidine + H(+) [RHEA:12721]

Pathway: spermidine biosynthesis (amine and polyamine biosynthesis) in Oryza sativa subsp. japonica (Rice).
